Models depicting the regulatory roles of the CrPIF1-CrGATA1 module in light-induced vindoline biosynthesis
GATA and Phytochrome Interacting Factor Transcription Factors Regulate Light-Induced Vindoline Biosynthesis in Catharanthus roseus. Yongliang Liu, et al. Plant Physiol. 2019 Jul;180(3):1336-1350. PMC6752914, F7

Models depicting the regulatory roles of the CrPIF1-CrGATA1 module in light-induced vindoline biosynthesis. Left, CrPIF1 is likely accumulated in the dark and represses the expression of CrGATA1, T16H2, and DAT by binding to their promoters. Repression of CrGATA1 results in down-regulation of vindoline pathway genes, T16H2, T3O, T3R, D4H, and DAT, leading to limited vindoline production and increased tabersonine accumulation. One or more unknown TFs (TF?) mediates the low (basal) expression of CrGATA1 despite CrPIF1 repression. Right, CrPIF1 is possibly degraded upon exposure of C. roseus seedlings to light, which is mediated by the red light sensed by phytochrome. Derepression of CrGATA1 results in the activation of vindoline pathway genes and vindoline accumulation. The seven genes involved in the conversion of tabersonine to vindoline are listed in the inset box. Genes in red are responsive to light induction.
